Level of organisation: Molecular
Cell type: eukaryotic cell
Component: process transcription corepressor activity (GO:0003714), object nuclear receptor corepressor 2 (PR:000011048), action increased
Component: process transcription corepressor activity (GO:0003714), object nuclear receptor corepressor 1 (PR:000011047), action increased
Upstream events: Binding of antagonist, PPAR alpha
Downstream events: Decreased, PPARalpha transactivation of gene expression
Taxa (evidence): Homo sapiens (high), yeast (moderate)

Name: stabilization, PPAR alpha co-repressor
Key event 1000, AOP-Wiki

Part of:
- Antagonist binding to PPARα leading to body-weight loss (AOP 6, as key event)

How it works:
The transcription co-repressors, silencing mediator for retinoid and thyroid hormone receptors (SMRT) and nuclear receptor co-repressor (N-CoR) have been observed to compete with transcriptional co-activators for binding to nuclear receptors (including PPARα) thus suppressing basal transcriptional activity (Nagy et al 1999, Xu et al 2002). Binding motifs for the co-repressors and co-activators to PPARα have been observed to be conserved, however the co-repressor blocks the AF-2 helix from adopting the active conformation, as demonstrated in x-ray crystallography results presented in Xu et al (2002). PPARα agonists and antagonists have been developed to selectively enhance co-activator or co-repressor binding, respectively (Xu et al 2001, Xu et al 2002). Regarding the present key event, the prior binding of a PPARα antagonists such as GW6471 can stabilize the binding of the co-repressors to the PPARα signaling complex suppressing nuclear signaling and thus downstream transcription of PPARα-regulated genes. Additionally, a natural human variant (V227A) in the hinge region of PPARα has been demonstrated to stabilize PPARα/N-CoR interactions resulting in inhibited transactivation of downstream genes in hepatic cells (Liu et al 2008) which can ultimately lead to measurable phenotypic effects of decreased blood triglycerides (Chan et al 2016). The Liu et al (2008) study also demonstrated that the transactivation activity in the V227A variant could be restored when N-CoR was silenced.
Wilbanks et al. (2014) and Gust et al (2015) demonstrated inhibition of human PPARα nuclear signaling in in vitro nuclear signaling bioassays in response to 2,4-dinitrotoluene(2,4-DNT) and 2-amino-4,6-dinitrotoluene (2A-DNT), respectively. However, it is unknown if this response was manifested through the co-repressor binding stabilization that was identified in Xu et al (2002).

How it is measured or detected:
Methods that have been previously reviewed and approved by a recognized authority should be included in the Overview section above. All other methods, including those well established in the published literature, should be described here. Consider the following criteria when describing each method: 1. Is the assay fit for purpose? 2. Is the assay directly or indirectly (i.e. a surrogate) related to a key event relevant to the final adverse effect in question? 3. Is the assay repeatable? 4. Is the assay reproducible?
In Xu et al (2002), X-ray crystallography was used to characterize the suppressed PPARα signaling complex (PPARα / GW6471 / SMRT) and was compared against the activated PPARα complex which included binding of PPARα with the agonist GW409544 and the co-activator, steroid receptor coactivator-1 (SRC-1). Liu et al (2008) conducted in vitro investigations comparing human PPARα WT versus the V227A mutant in cell-based assays evaluated using quantitative real-time RT-PCR, competitive binding assays, immunofluorescence, glutathione-S-transferase (GST) pulldown, chromatin immunoprecipitation (ChIP). In Chan et al (2006) triglycerides were measured directly from human blood serum samples from populations having the wild type PPARα gene compared to those having the V227A variant genotype.
The effects of 2,4-DNT and 2A-DNT on PPAR signaling was investigated using nuclear receptor reporter assays were conducted for (PPARalpha, PPARgamma, PPARsigma, and RXRalpha human cell-based assays, (Indigo Biosciences).

Taxonomic applicability:
The fundamental mechanics for co-repressor antagonism of nuclear signaling by SMRT and N-CoR have been observed to be equivalent when comparing humans and yeast (Nagy et al 1999). Therefore, the taxonomic applicability should be broad across eukaryotes. However, the mechanistic perspective for SMRT, N-CoR and PPARα interactions described above was developed exclusively with the human PPARα system. Also, the PPARα nuclear signaling in response to 2,4-DNT and 2A-DNT was established in a human in vitro system.

References:
Chan, E., Tan, C.S., Deurenberg-Yap, M., Chia, K.S., Chew, S.K., Tai, E.S., 2006. The V227A polymorphism at the PPARα locus is associated with serum lipid concentrations and modulates the association between dietary polyunsaturated fatty acid intake and serum high density lipoprotein concentrations in Chinese women. Atherosclerosis 187, 309-315.
Gust KA, Nanduri B, Rawat A, Wilbanks MS, Ang CY, Johnson DR, Pendarvis K, Chen X, Quinn Jr. MJ, Johnson MS, Burgess SC, Perkins EJ. 2015. Systems Toxicology Identifies Mechanistic Impacts of 2-amino-4,6-dinitrotoluene (2A-DNT) Exposure in Northern Bobwhite. BMC Genomics. 16:587 doi:10.1186/s12864-015-1798-4.
Liu, M.H., Li, J., Shen, P., Husna, B., Tai, E.S., Yong, E.L., 2008. A natural polymorphism in peroxisome proliferator-activated receptor-alpha hinge region attenuates transcription due to defective release of nuclear receptor corepressor from chromatin. Mol. Endocrinol. 22, 1078-1092.
Nagy L, Kao H-Y, Love JD, Li C, Banayo E, Gooch JT, Krishna V, Chatterjee K, Evans RM, Schwabe JWR: Mechanism of corepressor binding and release from nuclear hormone receptors. Genes Dev 1999, 13(24):3209-3216.
Wilbanks, M., Gust, K.A., Atwa, S., Sunesara, I., Johnson, D., Ang, C.Y., Meyer., S.A., and Perkins, E.J. 2014. Validation of a genomics-based hypothetical adverse outcome pathway: 2,4-dinitrotoluene perturbs PPAR signaling thus impairing energy metabolism and exercise endurance. Toxicological Sciences. 141(1):44-58.
Xu HE, Lambert MH, Montana VG, Plunket KD, Moore LB, Collins JL, Oplinger JA, Kliewer SA, Gampe RT, McKee DD et al: Structural determinants of ligand binding selectivity between the peroxisome proliferator-activated receptors. Proceedings of the National Academy of Sciences 2001, 98(24):13919-13924.
Xu HE, Stanley TB, Montana VG, Lambert MH, Shearer BG, Cobb JE, McKee DD, Galardi CM, Plunket KD, Nolte RT et al: Structural basis for antagonist-mediated recruitment of nuclear co-repressors by PPAR[alpha]. Nature 2002, 415(6873):813-817.